Pathway figure: Smad3 in TGFB–induced antiproliferative transcriptional responses
Paper: Roles of Smad3 in TGF-β Signaling During Carcinogenesis. Caroline Millet, et al. Crit Rev Eukaryot Gene Expr. ;17(4):281-293. PMC2639747, F1
Text mining of the figure suggests these Homo sapiens genes: SMAD3, SMAD4, E2F4, E2F5, SP1

Caption: Mechanisms of Smad3 in TGF-β–induced antiproliferative transcriptional responses. In repressing the protooncogene c-Myc, a preexisting cytoplasmic complex containing Smad3, E2F4/5, and p107 likely begins to move into the nucleus in response to ligand stimulation and binds DNA at a RSBE/TIE site in the c-Myc promoter. Smad4 is recruited to this complex as well. In the induction of CDK inhibitors p15Ink4b and p21Cip1, a different Smad3/4 complex cooperates with FOXO at a distal promoter element to activate transcription. The PI3K/Akt pathway has the ability to antagonize TGF-β/Smad3 signaling by inhibiting FOXO nuclear localization. The Smad3/4 complex also stimulates transcription in conjunction with Sp1 at a proximal promoter element. Finally, transcription of p15Ink4b and p21Cip1 is directly repressed by c-Myc through its association with Miz-1 and/or Smad2/3 at the initiator site. Thus, attenuating c-Myc expression is a prerequisite for induction of p15Ink4b and p21Cip1.
